Organism: Lactobacillus casei ATCC 334
Source: RegPrecise 3
Regulator type: RNA regulatory element
Size: 1 genes in 1 operons
Method: comparative genomics reconstruction; positions are relative to the first gene's start codon

Regulated operons:
- alaS. Element: GAAAAGCTATAATGA... at -377 (score 32.5). Genes: alaS (LSEI_0784): Alanyl-tRNA synthetase (EC 6.1.1.7).

Regulon: T-box(Ala) regulon
Biological process: Amino acid metabolism
Effector: Ala-tRNA
Regulator family: RF00230
Regulog: T-box(Ala) - Lactobacillaceae
